Organism: Halobacterium salinarum (strain ATCC 29341 / DSM 671 / R1)

Sub-pathway: carbamoyl phosphate from bicarbonate
Step 1 of 1: Carbamoyl phosphate synthase small chain, gene carA (OE_3556R), UniProt B0R6F1, EC 6.3.5.5
  hydrogencarbonate + L-glutamine + 2 ATP + H2O = carbamoyl phosphate + L-glutamate + 2 ADP + phosphate + 2 H(+) [RHEA:18633]
  L-glutamine + H2O = L-glutamate + NH4(+) [RHEA:15889]
  Function: Small subunit of the glutamine-dependent carbamoyl phosphate synthetase (CPSase). CPSase catalyzes the formation of carbamoyl phosphate from the ammonia moiety of glutamine, carbonate, and phosphate donated by ATP, constituting the first step of 2 biosynthetic pathways, one leading to arginine and/or urea and the other to pyrimidine nucleotides. The small subunit (glutamine amidotransferase) binds and cleaves glutamine to supply the large subunit with the substrate ammonia.
  Evidence for the pathway: by sequence model

Sub-pathway: L-arginine from L-ornithine and carbamoyl phosphate
Step 3 of 3: Argininosuccinate lyase, gene argH (OE_4419R), UniProt B0R7V5, EC 4.3.2.1
  2-(N(omega)-L-arginino)succinate = fumarate + L-arginine [RHEA:24020]
  Location: Cytoplasm
  Evidence for the pathway: by sequence model

Pathway: L-arginine biosynthesis (amino-acid biosynthesis) in Halobacterium salinarum (strain ATCC 29341 / DSM 671 / R1).
